Reactions of EC class 1.23.1 outside named pathways (BKMS-react)

-  (EC 1.23.1); (+)-pinoresinol reductase (EC 1.23.1.1): (+/-)-syringaresinol + NADPH + H+ = 5,5'-dimethoxylariciresinol + NADP+
   note: natural substrates
   ids: MetaCyc RXN-19408; BRENDA BS422152